GA12 biosynthesis

Organism: Oryza sativa
Source: Plant Reactome R-OSA-1119557; GO: gibberellin 12 biosynthetic process (GO:0033470)

gibberellin A12 biosynthesis

Parent pathway: Hormone signaling, transport, and metabolism

Steps in order:

1. Ent-kaurene oxidase
Equation: ent-kaur-16-ene + O2 + NADPH + H+ → H2O + NADP+ + ent-kaur-16-en-19-ol
Location: cytosol
Catalysed by: Ent-kaurene oxidase [endoplasmic reticulum membrane], ent-kaurene oxidase activity (EC 1.14.14.86)
Ent-kaur-16-ene is converted into ent-kaur-16-en-19-ol by enzymatic activity of ent-kaurene oxidase.
Where:
  ent-kaur-16-ene = ent-kaurene
  Ent-kaurene oxidase = any of ent-kaurene oxidase (CYP701A6), ent-kaurene oxidase (CYP701A8), ent-kaurene oxidase (CYP701A19)
Follows, from another pathway: Transport to cytosol (in Ent-kaurene biosynthesis)
Next: step 2

2. ent-kaur-16-en-19-ol+NADPH+H++O2->ent-kaur-16-en-19-al+NADP++H2O
Equation: ent-kaur-16-en-19-ol + NADPH + H+ + O2 → ent-kaur-16-en-19-al + NADP+ + H2O
Location: cytosol
Catalysed by: Ent-kaurene oxidase [endoplasmic reticulum membrane], ent-kaurene oxidase activity (EC 1.14.14.86)
Ent-kaur-16-en-19-ol is converted into ent-kaur-16-en-19-al by enzymatic ativity of ent-kaurene oxidase.
Next: step 3

3. ent-kaur-16-en-19-al+NADPH+H++O2->ent-kaurenoate+NADP++H2O
Equation: ent-kaur-16-en-19-al + NADPH + H+ + O2 → ent-kaurenoate + NADP+ + H2O
Location: cytosol
Catalysed by: Ent-kaurene oxidase [endoplasmic reticulum membrane], ent-kaurene oxidase activity (EC 1.14.14.86)
Ent-kaur-16-en-19-al is converted into ent-kaurenoate by enzymatic ativity of ent-kaurene oxidase.
Where:
  ent-kaurenoate = ent-kaur-16-en-19-oic acid
Next: step 4

4. Ent-kaurenoic acid oxidase
Equation: ent-kaurenoate + O2 + NADPH + H+ → ent-7-alpha-hydroxykaurenoate + H2O + NADP+
Location: cytosol
Catalysed by: Ent-kaurenoic acid oxidase (LOC_OS06G02019.1) (KAO), ent-kaurenoic acid monooxygenase activity (EC 1.14.14.107)
Ent-kaurenoate is converted into ent-7-alpha-hydroxykaurenoate by enzymatic activity of ent-kaurene oxidase.
Where:
  ent-7-alpha-hydroxykaurenoate = ent-7alpha-hydroxykaur-16-en-19-oic acid
Next: step 5

5. ent-7-alpha-hydroxykaurenoate+NADPH+H++O2->GA12-aldehyde+NADP++H2O
Equation: ent-7-alpha-hydroxykaurenoate + NADPH + H+ + O2 → GA12-aldehyde + NADP+ + H2O
Location: cytosol
Catalysed by: Ent-kaurenoic acid oxidase (LOC_OS06G02019.1) (KAO), obsolete ent-7-alpha-hydroxykaurenoate oxidase activity
Ent-7-alpha-hydroxykaurenoate is converted into GA12-aldehyde by enzymatic activity of ent-kaurenoate oxidase.
Where:
  GA12-aldehyde = gibberellin A12 aldehyde
Next: step 6

6. GA12-aldehyde+NADPH+O2->GA12+NADP++H2O
Equation: GA12-aldehyde + NADPH + H+ + O2 → GA12 + NADP+ + H2O
Location: cytosol
Catalysed by: Ent-kaurenoic acid oxidase (LOC_OS06G02019.1) (KAO), obsolete gibberellin 12-aldehyde oxidase activity
GA12-aldehyde is converted into GA12 by enzymatic activity of ent-kaurenoate oxidase.
Where:
  GA12 = gibberellin A12

Genes (4): CYP701A19, CYP701A6, CYP701A8, KAO